Pathway: CTP biosynthesis via de novo pathway
Organism: Saccharomyces cerevisiae (strain ATCC 204508 / S288c) (Baker's yeast)

Class: Pyrimidine metabolism

Sub-pathway: CTP from UDP
Step 2 of 2: CTP synthase 1, gene URA7 (YBL039C), UniProt P28274, EC 6.3.4.2
  UTP + L-glutamine + ATP + H2O = CTP + L-glutamate + ADP + phosphate + 2 H(+) [RHEA:26426]
  Regulation: Activated by GTP and inhibited by CTP.
  Function: Catalyzes the ATP-dependent amination of UTP to CTP with either L-glutamine or ammonia as the source of nitrogen.
Step 2 of 2: CTP synthase 2, gene URA8 (YJR103W), UniProt P38627, EC 6.3.4.2
  UTP + L-glutamine + ATP + H2O = CTP + L-glutamate + ADP + phosphate + 2 H(+) [RHEA:26426]
  Cofactors: Mg(2+)
  Regulation: Activated by GTP. Subject to allosteric product inhibition by CTP. Inhibited by p-chloromercuriphenylsulfonic acid, N-ethylmaleimide and cyclopentenylcytosine (CPEC).
  Location: Cytoplasm
  Function: Catalyzes the ATP-dependent amination of UTP to CTP with either L-glutamine or ammonia as the source of nitrogen. Plays an important role in the regulation of phospholipid synthesis.
